Prior pathology and superimposed systemic inflammation interact to produce acute and transient working memory deficits: towards reconciling cholinergic and inflammatory hypotheses of delirium
At the extreme end of the psychoneuroimmunological spectrum: Delirium as a maladaptive sickness behaviour response. Colm Cunningham, et al. Brain Behav Immun. ;28:1-13. PMC4157329, F3

Prior pathology and superimposed systemic inflammation interact to produce acute and transient working memory deficits: towards reconciling cholinergic and inflammatory hypotheses of delirium. This scheme shows the basal forebrain cholinergic nuclei (BFCN), illustrating the septohippocampal pathway, the ventral diagonal band projections to the amygdala and piriform and insular cortices and the nucleus basalis projection to the frontal, parietal and temporal cortices (after Wolff 1991). Intracerebroventricular injection (left panel) of the ribosomal toxin saporin, linked to an antibody against the p75 neurotrophin receptor, which is enriched on BFCN cells, induces selective neuronal death in these regions. This approach facilitates targeted, selective and limitable lesioning of this area and consequently decreased cholinergic tone (shown in grey, right panel) in these projection fields. In lesioned animals, LPS induces acute and transient working memory deficits, resembling delirium. Neither lesion nor LPS alone were sufficient to induce such deficits. LPS-induced CNS inflammatory responses were equivalent in lesioned and non-lesioned animals and the acetylcholinesterase inhibitor donepezil could block these deficits (). This model serves as a useful exemplar of how systemic inflammation in ‘vulnerable’ animals may be used to interrogate aspects of delirium pathophysiology.
